Lorlatinib Predicted Metabolism Pathway new (PW176084)

Organism: Homo sapiens
Category: Metabolic

Summary:
Metabolites of Lorlatinib are predicted with biotransformer.

Proteins:
Cytochrome P450 3A4 (CYP3A4, P08684)

Compounds and other labels in the diagram:
Liver

References:
PMID 35536252